Eif4e (MGI:MGI:95305)
Organism: Mus musculus
Type: Gene Ontology causal activity model

Annotated activities:
- Eif4e acts causally upstream of or within stem cell population maintenance (acts on population of radial glial cell) [PMID 25456498]
- Eif4e acts causally upstream of or within behavioral fear response [PMID 24990923]
- Eif4e acts causally upstream of or within negative regulation of neuron differentiation (occurs in cerebral cortex) [PMID 25456498]
- Eif4e acts causally upstream of or within cellular response to dexamethasone stimulus [PMID 17556672]
- Eif4e acts causally upstream of or within stem cell population maintenance [PMID 25456498]
- Eif4e acts causally upstream of or within negative regulation of translation (occurs in cerebral cortex) [PMID 25456498]
- Eif4e has protein binding; input Eif4enif1 [PMID 16343815]
- Eif4e has protein binding; input Eif4g1 [PMID 17556672]
- Eif4e has protein binding; input Eif4enif1; occurs in cerebral cortex [PMID 25456498]
Other statements:
- Eif4e (located in P-body) [GO_REF:0000008]
- Eif4e (located in chromatoid body (part of spermatid)) [PMID 22792342]
- Eif4e (located in cytoplasm (part of cerebral cortex ventricular layer)) [PMID 25456498]
- Eif4e (located in cytoplasm) [PMID 12388085]
- Eif4e (part of RISC complex) [GO_REF:0000008]